MNXR176459: RXN-12591.c

Reaction: Justicidin B = (+)-secoisolariciresinol
Not balanced or not checked.

The same reaction in each source database:
- ModelSEED rxn23025 (RXN-12591.c): (+)-secoisolariciresinol = Justicidin B
